MNXR195161: laccase

Reaction: Oxidized L-Dopa + 2 H2O = L-dopa + O2
Not balanced or not checked.
Compounds:
- Oxidized L-Dopa (MNXM1137477; sabiorkM:32146)
- H2O (WATER; mnx:WATER), H2O, charge 0, SMILES [H]O[H]
- L-dopa (MNXM279; chebi:57504), C9H11NO4, charge 0, SMILES [NH3+][C@@H](CC1=CC=C(O)C(O)=C1)C(=O)[O-]
- O2 (MNXM735438; chebi:15379), O2, charge 0, SMILES O=O
EC numbers: 1.10.3.2 (laccase)

The same reaction in each source database:
- SABIO-RK 15777: O2 + L-Dopa = 2 H2O + Oxidized L-Dopa
